RRS1 (SGD:S000005820)
Organism: Saccharomyces cerevisiae S288C
Type: Gene Ontology causal activity model

Annotated activities:
- RRS1 acts in ribosomal large subunit export from nucleus [PMID 15135061]
- RRS1 has no recorded molecular function [GO_REF:0000015]
- RRS1 acts in ribosomal large subunit biogenesis [PMID 10688653]
- RRS1 acts in endonucleolytic cleavage in ITS1 to separate SSU-rRNA from 5.8S rRNA and LSU-rRNA from tricistronic rRNA transcript (SSU-rRNA, 5.8S rRNA, LSU-rRNA) [PMID 10688653]
Other statements:
- RRS1 (located in nuclear periphery) [PMID 21822217]
- RRS1 (located in nucleolus) [PMID 10688653]
- RRS1 (located in nucleoplasm) [PMID 10688653]
- RRS1 (part of preribosome, large subunit precursor) [PMID 17938242]